MNXR192003: Nitric oxide dioxygenase

Reaction: 2 nitric oxide (MNXM1107902) + 2 O2 (MNXM735438) + NADPH (MNXM738702) = H(+) (MNXM1) + NADP(+) (MNXM5) + 2 nitrate (MNXM732398)
Mass and charge balanced.
Compounds:
- nitric oxide (MNXM1107902; chebi:16480), NO, charge 0, SMILES [N]=O
- O2 (MNXM735438; chebi:15379), O2, charge 0, SMILES O=O
- NADPH (MNXM738702; chebi:57783), C21H26N7O17P3, charge -4, SMILES NC(=O)C1=CN([C@@H]2O[C@H](COP(=O)([O-])OP(=O)([O-])OC[C@H]3O[C@@H](N4C=NC5=C4N=CN=C5N)[C@H](OP(=O)([O-])[O-])[C@@H]3O)[C@@H](O)[C@H]2O)C=CC1
- H(+) (MNXM1; mnx:PROTON), H, charge 1, SMILES [H+]
- NADP(+) (MNXM5; chebi:58349), C21H25N7O17P3, charge -3, SMILES NC(=O)C1=CC=C[N+]([C@@H]2O[C@H](COP(=O)([O-])OP(=O)([O-])OC[C@H]3O[C@@H](N4C=NC5=C4N=CN=C5N)[C@H](OP(=O)([O-])[O-])[C@@H]3O)[C@@H](O)[C@H]2O)=C1
- nitrate (MNXM732398; chebi:17632), NO3, charge -1, SMILES O=[N+]([O-])[O-]
EC numbers: 1.14.12.17 (nitric oxide dioxygenase)

The same reaction in each source database:
- BiGG NODOy (Nitric oxide dioxygenase): H+ + Nicotinamide adenine dinucleotide phosphate + 2 Nitrate = Nicotinamide adenine dinucleotide phosphate - reduced + 2 Nitric oxide + 2 O2 O2
- Rhea 19465: 2 nitric oxide + NADPH + 2 O2 = 2 nitrate + NADP(+) + H(+)
- ModelSEED rxn03991 (nitric oxide, NADPH2:oxygen oxidoreductase; NOD; R05725; nitric oxide dioxygenase; nitric oxide,NAD(P)H:oxygen oxidoreductase): NADPH + 2 O2 + 2 NO = NADP + H+ + 2 Nitrate
- VMH NODOy: Nicotinamide adenine dinucleotide phosphate - reduced + 2 O2 + 2 Nitric oxide => h + Nicotinamide adenine dinucleotide phosphate + 2 Nitrate
